Ligand: PACAP-27
Type: peptide

Targets:
- PAC1 receptor [ADCYAP1R1] (agonist; pEC50 9.1; human; PMID 10583729)
- PAC1 receptor [ADCYAP1R1] (agonist; pKi 6.9; human; PMID 10583729)
- PAC1 receptor [ADCYAP1R1] (agonist; pEC50 9.0; human; PMID 10583729)
- PAC1 receptor [ADCYAP1R1] (agonist; pEC50 7.4; human; PMID 10583729)
- PAC1 receptor [ADCYAP1R1] (agonist; pIC50 7.6; human; PMID 11931347)
- PAC1 receptor [ADCYAP1R1] (agonist; pEC50 8.7; human; PMID 11931347)
- PAC1 receptor [ADCYAP1R1] (agonist; pKi 8.5; human; PMID 10583729)
- PAC1 receptor [ADCYAP1R1] (agonist; pEC50 10.6; human; PMID 16930633)
- PAC1 receptor [ADCYAP1R1] (agonist; pEC50 8.5; human; PMID 16930633)
- PAC1 receptor [Adcyap1r1] (agonist; pKi 8.5; rat; PMID 7774670)
- PAC1 receptor [Adcyap1r1] (agonist; pKi 8.8; rat; PMID 7774670)
- PAC1 receptor [Adcyap1r1] (agonist; pEC50 10.0; rat; PMID 7774670)
- PAC1 receptor [Adcyap1r1] (agonist; pEC50 10.1; rat; PMID 7774670)
- VPAC1 receptor [Vipr1] (agonist; pIC50 9.0; rat; PMID 9928018)
- VPAC1 receptor [VIPR1] (agonist; pIC50 7.8; human; PMID 11931347)
- VPAC1 receptor [VIPR1] (agonist; pIC50 8.5; human; PMID 9928018)
- VPAC1 receptor [VIPR1] (agonist; pEC50 9.9; human; PMID 16930633)
- VPAC1 receptor [VIPR1] (agonist; pEC50 8.2; human; PMID 11931347)
- VPAC1 receptor [VIPR1] (agonist; pKi 8.9; human; PMID 8791009)
- VPAC1 receptor [VIPR1] (agonist; pEC50 7.6; human; PMID 16930633)
- VPAC2 receptor [Vipr2] (agonist; pIC50 8.0; rat; PMID 9928018)
- VPAC2 receptor [VIPR2] (agonist; pEC50 8.4; human; PMID 11931347)
- VPAC2 receptor [VIPR2] (agonist; pIC50 7.7; human; PMID 11978642)
- VPAC2 receptor [VIPR2] (agonist; pIC50 8.0; human; PMID 9928018)
- VPAC2 receptor [VIPR2] (agonist; pEC50 9.4; human; PMID 16930633)
- VPAC2 receptor [VIPR2] (agonist; pEC50 7.6; human; PMID 16930633)
- VPAC2 receptor [VIPR2] (agonist; pIC50 7.6; human; PMID 11931347)